T-2 Toxin (part 2 of 2)
Gallus gallus, Comparative Toxicogenomics Database, MeSH D013605

T-2 Toxin results in increased localization of protein:
- NFE2L2 (PMID 37951346)

Interactions in context:
- [T-2 Toxin co-treated with Cholic Acid] affects the expression of ABCB11 mRNA (PMID 31830458)
- [fumonisin B1 co-treated with HT-2 toxin co-treated with T-2 Toxin co-treated with deoxynivalenol co-treated with 3-acetyldeoxynivalenol co-treated with 15-acetyldeoxynivalenol] affects the expression of AHR1A mRNA (PMID 38092155)
- [fumonisin B1 co-treated with HT-2 toxin co-treated with T-2 Toxin co-treated with deoxynivalenol co-treated with 3-acetyldeoxynivalenol co-treated with 15-acetyldeoxynivalenol] affects the expression of AHRR mRNA (PMID 38092155)
- Sodium Selenite inhibits the reaction [T-2 Toxin results in decreased expression of AKT1 mRNA] (PMID 37951346)
- Sodium Selenite inhibits the reaction [T-2 Toxin results in decreased expression of and results in decreased phosphorylation of AKT1 protein] (PMID 37951346)
- T-2 Toxin results in decreased expression of and results in decreased phosphorylation of AKT1 protein (PMID 37951346)
- [T-2 Toxin co-treated with HT-2 toxin] results in decreased activity of ALT protein (PMID 26683309)
- Sodium Selenite inhibits the reaction [T-2 Toxin results in increased expression of ASCL4 mRNA] (PMID 37951346)
- [HT-2 toxin co-treated with T-2 Toxin] results in increased expression of BAX mRNA (PMID 25296281)
- Bentonite promotes the reaction [[HT-2 toxin co-treated with T-2 Toxin] results in increased expression of BCL2 mRNA] (PMID 25296281)
- [HT-2 toxin co-treated with T-2 Toxin] results in increased expression of BCL2 mRNA (PMID 25296281)
- Bentonite inhibits the reaction [[HT-2 toxin co-treated with T-2 Toxin] results in increased expression of CASP3 mRNA] (PMID 25296281)
- [HT-2 toxin co-treated with T-2 Toxin] results in increased expression of CASP3 mRNA (PMID 25296281)
- Bentonite inhibits the reaction [[HT-2 toxin co-treated with T-2 Toxin] results in increased expression of CASP7 mRNA] (PMID 25296281)
- [HT-2 toxin co-treated with T-2 Toxin] results in increased expression of CASP7 mRNA (PMID 25296281)
- Bentonite inhibits the reaction [[HT-2 toxin co-treated with T-2 Toxin] results in increased expression of CASP9 mRNA] (PMID 25296281)
- [HT-2 toxin co-treated with T-2 Toxin] results in increased expression of CASP9 mRNA (PMID 25296281)
- Acetylcysteine promotes the reaction [T-2 Toxin results in increased activity of CAT protein] (PMID 21796648)
- Selenomethionine affects the reaction [[T-2 Toxin co-treated with HT-2 toxin] results in increased expression of CAT mRNA] (PMID 30261313)
- Selenomethionine promotes the reaction [[T-2 Toxin co-treated with HT-2 toxin] results in increased activity of CAT protein] (PMID 30261313)
- [T-2 Toxin co-treated with Cholic Acid] affects the activity of CAT protein (PMID 31830458)
- [T-2 Toxin co-treated with HT-2 toxin] results in increased activity of CAT protein (PMID 26683309, 30261313)
- [T-2 Toxin co-treated with HT-2 toxin] results in increased expression of CAT mRNA (PMID 26683309, 30261313)
- [fumonisin B1 co-treated with HT-2 toxin co-treated with T-2 Toxin co-treated with deoxynivalenol co-treated with 3-acetyldeoxynivalenol co-treated with 15-acetyldeoxynivalenol] affects the expression of CYP1A2 mRNA (PMID 38092155)
- [T-2 Toxin co-treated with Cholic Acid] affects the expression of CYP1A4 mRNA (PMID 31830458)
- [T-2 Toxin co-treated with Cholic Acid] affects the expression of CYP3A37 mRNA (PMID 31830458)
- Sodium Selenite promotes the reaction [T-2 Toxin results in increased expression of DIO1 mRNA] (PMID 37951346)
- Sodium Selenite promotes the reaction [T-2 Toxin results in increased expression of DIO2 mRNA] (PMID 37951346)
- Sodium Selenite inhibits the reaction [T-2 Toxin results in decreased expression of DIO3 mRNA] (PMID 37951346)
- Sodium Selenite inhibits the reaction [T-2 Toxin results in decreased expression of FTH1 mRNA] (PMID 37951346)
- Sodium Selenite inhibits the reaction [T-2 Toxin results in decreased expression of FTH1 protein] (PMID 37951346)
- Sodium Selenite inhibits the reaction [T-2 Toxin results in decreased expression of FTL mRNA] (PMID 37951346)
- Bentonite inhibits the reaction [[HT-2 toxin co-treated with T-2 Toxin] results in increased activity of GPT protein] (PMID 25296281)
- [HT-2 toxin co-treated with T-2 Toxin] results in increased activity of GPT protein (PMID 25296281)
- [T-2 Toxin co-treated with Cholic Acid] affects the activity of GPT protein (PMID 31830458)
- Sodium Selenite inhibits the reaction [T-2 Toxin results in decreased expression of GPX1 protein] (PMID 37951346)
- [T-2 Toxin co-treated with HT-2 toxin] results in increased expression of GPX1 mRNA (PMID 26683309)
- Sodium Selenite promotes the reaction [T-2 Toxin results in increased expression of GPX2 mRNA] (PMID 37951346)
- [fumonisin B1 co-treated with HT-2 toxin co-treated with T-2 Toxin co-treated with deoxynivalenol co-treated with 3-acetyldeoxynivalenol co-treated with 15-acetyldeoxynivalenol] results in increased expression of GPX3 mRNA (PMID 38092155)
- Sodium Selenite inhibits the reaction [T-2 Toxin results in decreased expression of GPX3 mRNA] (PMID 37951346)
- [fumonisin B1 co-treated with HT-2 toxin co-treated with T-2 Toxin co-treated with deoxynivalenol co-treated with 3-acetyldeoxynivalenol co-treated with 15-acetyldeoxynivalenol] results in increased expression of GPX4 mRNA (PMID 38092155)
- Sodium Selenite inhibits the reaction [T-2 Toxin results in decreased expression of GPX4 mRNA] (PMID 37951346)
- Sodium Selenite inhibits the reaction [T-2 Toxin results in decreased expression of GPX4 protein] (PMID 37951346)
- [fumonisin B1 co-treated with HT-2 toxin co-treated with T-2 Toxin co-treated with deoxynivalenol co-treated with 3-acetyldeoxynivalenol co-treated with 15-acetyldeoxynivalenol] results in increased expression of GSR mRNA (PMID 38092155)
- [fumonisin B1 co-treated with HT-2 toxin co-treated with T-2 Toxin co-treated with deoxynivalenol co-treated with 3-acetyldeoxynivalenol co-treated with 15-acetyldeoxynivalenol] results in increased expression of GSS mRNA (PMID 38092155)
- [T-2 Toxin co-treated with HT-2 toxin] results in increased expression of GSTA3 mRNA (PMID 26683309)
- Sodium Selenite inhibits the reaction [T-2 Toxin results in decreased expression of HMOX1 mRNA] (PMID 37951346)
- Sodium Selenite inhibits the reaction [T-2 Toxin results in decreased expression of HMOX1 protein] (PMID 37951346)
- [fumonisin B1 co-treated with HT-2 toxin co-treated with T-2 Toxin co-treated with deoxynivalenol co-treated with 3-acetyldeoxynivalenol co-treated with 15-acetyldeoxynivalenol] affects the expression of HSP90AA1 mRNA (PMID 38092155)
- [ochratoxin A co-treated with T-2 Toxin] results in decreased expression of IFNG protein (PMID 20460662)
- [ochratoxin A co-treated with T-2 Toxin] results in decreased expression of IL2 protein (PMID 20460662)
- [fumonisin B1 co-treated with HT-2 toxin co-treated with T-2 Toxin co-treated with deoxynivalenol co-treated with 3-acetyldeoxynivalenol co-treated with 15-acetyldeoxynivalenol] affects the expression of KEAP1 mRNA (PMID 38092155)
- Sodium Selenite inhibits the reaction [T-2 Toxin results in increased expression of KEAP1 protein] (PMID 37951346)
- Sodium Selenite inhibits the reaction [T-2 Toxin results in increased expression of LPCAT3 mRNA] (PMID 37951346)
- [fumonisin B1 co-treated with HT-2 toxin co-treated with T-2 Toxin co-treated with deoxynivalenol co-treated with 3-acetyldeoxynivalenol co-treated with 15-acetyldeoxynivalenol] affects the expression of NFE2L2 mRNA (PMID 38092155)
- Sodium Selenite inhibits the reaction [T-2 Toxin results in decreased expression of NFE2L2 mRNA] (PMID 37951346)
- Sodium Selenite inhibits the reaction [T-2 Toxin results in increased localization of NFE2L2 protein] (PMID 37951346)
- [fumonisin B1 co-treated with HT-2 toxin co-treated with T-2 Toxin co-treated with deoxynivalenol co-treated with 3-acetyldeoxynivalenol co-treated with 15-acetyldeoxynivalenol] affects the expression of NFKB1 mRNA (PMID 38092155)
- Sodium Selenite inhibits the reaction [T-2 Toxin results in decreased expression of NQO1 mRNA] (PMID 37951346)
- Sodium Selenite inhibits the reaction [T-2 Toxin results in decreased expression of NQO1 protein] (PMID 37951346)
- Sodium Selenite inhibits the reaction [T-2 Toxin results in decreased expression of PIK3CA mRNA] (PMID 37951346)
- Sodium Selenite inhibits the reaction [T-2 Toxin results in decreased expression of PIK3CA protein] (PMID 37951346)
- Sodium Selenite inhibits the reaction [T-2 Toxin results in increased expression of PTGS2 mRNA] (PMID 37951346)
- Sodium Selenite inhibits the reaction [T-2 Toxin results in increased expression of PTGS2 protein] (PMID 37951346)
- Sodium Selenite inhibits the reaction [T-2 Toxin results in decreased expression of SLC7A11 mRNA] (PMID 37951346)
- [T-2 Toxin co-treated with Cholic Acid] affects the expression of SLCO1B3 mRNA (PMID 31830458)
- Sodium Selenite inhibits the reaction [T-2 Toxin results in decreased activity of SOD1 protein] (PMID 37951346)
- [T-2 Toxin co-treated with HT-2 toxin] results in increased expression of SOD2 mRNA (PMID 26683309)
- Sodium Selenite inhibits the reaction [T-2 Toxin results in increased expression of TFRC mRNA] (PMID 37951346)
- Bentonite inhibits the reaction [[HT-2 toxin co-treated with T-2 Toxin] results in increased expression of TP53 mRNA] (PMID 25296281)
- [HT-2 toxin co-treated with T-2 Toxin] results in increased expression of TP53 mRNA (PMID 25296281)
- Sodium Selenite promotes the reaction [T-2 Toxin results in increased expression of TXNRD2 mRNA] (PMID 37951346)
- Sodium Selenite promotes the reaction [T-2 Toxin results in increased expression of TXNRD3 mRNA] (PMID 37951346)

Effects on cell and tissue processes:
- Sodium Selenite inhibits the reaction [T-2 Toxin results in decreased antioxidant activity], in Cell Line (PMID 37951346)
- T-2 Toxin results in decreased antioxidant activity, in Cell Line (PMID 37951346)
- [T-2 Toxin co-treated with HT-2 toxin] results in increased cell death, in Hepatocytes, Cells, Cultured (PMID 26683309)
- Selenomethionine affects the reaction [[T-2 Toxin co-treated with HT-2 toxin] affects cell growth], in Hepatocytes, Cells, Cultured (PMID 30261313)
- [T-2 Toxin co-treated with HT-2 toxin] affects cell growth, in Hepatocytes, Cells, Cultured (PMID 30261313)
- Selenomethionine inhibits the reaction [[T-2 Toxin co-treated with HT-2 toxin] results in decreased glutathione biosynthetic process], in Hepatocytes, Cells, Cultured (PMID 30261313)
- [T-2 Toxin co-treated with HT-2 toxin] results in decreased glutathione biosynthetic process, in Hepatocytes, Cells, Cultured (PMID 30261313)
- [T-2 Toxin co-treated with HT-2 toxin] results in increased glutathione biosynthetic process, in Hepatocytes, Cells, Cultured (PMID 26683309)
- Acetylcysteine inhibits the reaction [T-2 Toxin affects glutathione metabolic process], in Growth Plate, Chondrocytes, Cells, Cultured (PMID 21796648)
- Acetylcysteine inhibits the reaction [[T-2 Toxin affects glutathione metabolic process] which results in decreased abundance of Glutathione], in Growth Plate, Chondrocytes, Cells, Cultured (PMID 21796648)
- T-2 Toxin affects glutathione metabolic process, in Growth Plate, Chondrocytes, Cells, Cultured (PMID 21796648)
- [T-2 Toxin affects glutathione metabolic process] which results in decreased abundance of Glutathione, in Growth Plate, Chondrocytes, Cells, Cultured (PMID 21796648)
- Selenomethionine promotes the reaction [[T-2 Toxin co-treated with HT-2 toxin] results in increased glutathione peroxidase activity], in Hepatocytes, Cells, Cultured (PMID 30261313)
- [T-2 Toxin co-treated with HT-2 toxin] results in increased glutathione peroxidase activity, in Hepatocytes, Cells, Cultured (PMID 26683309, 30261313)
- T-2 Toxin affects hydrogen peroxide biosynthetic process (PMID 31830458)
- [T-2 Toxin co-treated with Cholic Acid] affects hydrogen peroxide biosynthetic process (PMID 31830458)
- T-2 Toxin results in increased inflammatory response, in Stomach (PMID 31299295)
- T-2 Toxin affects L-aspartate:2-oxoglutarate aminotransferase activity, in Plasma (PMID 31830458)
- [T-2 Toxin co-treated with Cholic Acid] affects L-aspartate:2-oxoglutarate aminotransferase activity, in Plasma (PMID 31830458)
- T-2 Toxin results in increased leukocyte migration involved in inflammatory response, in Stomach (PMID 31299295)
- Selenomethionine inhibits the reaction [[T-2 Toxin co-treated with HT-2 toxin] results in increased lipid catabolic process], in Hepatocytes, Cells, Cultured (PMID 30261313)
- [T-2 Toxin co-treated with HT-2 toxin] results in increased lipid catabolic process, in Hepatocytes, Cells, Cultured (PMID 30261313)
- Acetylcysteine inhibits the reaction [T-2 Toxin results in increased lipid oxidation], in Growth Plate, Chondrocytes, Cells, Cultured (PMID 21796648)
- Acetylcysteine inhibits the reaction [[T-2 Toxin results in increased lipid oxidation] which results in increased abundance of Malondialdehyde], in Growth Plate, Chondrocytes, Cells, Cultured (PMID 21796648)
- T-2 Toxin results in increased lipid oxidation, in Growth Plate, Chondrocytes, Cells, Cultured (PMID 21796648)
- [T-2 Toxin results in increased lipid oxidation] which results in increased abundance of Malondialdehyde, in Growth Plate, Chondrocytes, Cells, Cultured (PMID 21796648)
- T-2 Toxin results in increased membrane lipid catabolic process, in Duodenum (PMID 36695871)
- T-2 Toxin results in increased necrotic cell death, in Stomach, Epithelial Cells (PMID 31299295)
- Acetylcysteine inhibits the reaction [T-2 Toxin results in increased negative regulation of alkaline phosphatase activity], in Growth Plate, Chondrocytes, Cells, Cultured (PMID 21796648)
- T-2 Toxin results in increased negative regulation of alkaline phosphatase activity, in Growth Plate, Chondrocytes, Cells, Cultured (PMID 21796648)
- Acetylcysteine inhibits the reaction [T-2 Toxin results in increased negative regulation of cell population proliferation], in Growth Plate, Chondrocytes, Cells, Cultured (PMID 21796648)
- Acetylcysteine inhibits the reaction [T-2 Toxin results in increased negative regulation of cell population proliferation], in Cell Line (PMID 37951346)
- T-2 Toxin results in increased negative regulation of cell population proliferation, in Growth Plate, Chondrocytes, Cells, Cultured (PMID 21796648)
- T-2 Toxin results in increased negative regulation of cell population proliferation, in Cell Line (PMID 37951346)
- Selenomethionine inhibits the reaction [[T-2 Toxin co-treated with HT-2 toxin] results in decreased plasma membrane organization], in Hepatocytes, Cells, Cultured (PMID 30261313)
- [T-2 Toxin co-treated with HT-2 toxin] results in decreased plasma membrane organization, in Hepatocytes, Cells, Cultured (PMID 30261313)
- Sodium Selenite inhibits the reaction [[T-2 Toxin results in increased positive regulation of ferroptosis] which results in increased abundance of Iron], in Cell Line (PMID 37951346)
- [T-2 Toxin results in increased positive regulation of ferroptosis] which results in increased abundance of Iron, in Cell Line (PMID 37951346)
- Sodium Selenite inhibits the reaction [[T-2 Toxin results in increased positive regulation of hydrogen peroxide biosynthetic process] which results in increased abundance of Hydrogen Peroxide], in Cell Line (PMID 37951346)
- [T-2 Toxin results in increased positive regulation of hydrogen peroxide biosynthetic process] which results in increased abundance of Hydrogen Peroxide, in Cell Line (PMID 37951346)
- Acetylcysteine inhibits the reaction [T-2 Toxin results in increased positive regulation of reactive oxygen species biosynthetic process], in Cell Line (PMID 37951346)
- Sodium Selenite inhibits the reaction [T-2 Toxin results in increased positive regulation of reactive oxygen species biosynthetic process], in Cell Line (PMID 37951346)
- Sodium Selenite inhibits the reaction [[T-2 Toxin results in increased positive regulation of reactive oxygen species biosynthetic process] which results in increased abundance of Malondialdehyde], in Cell Line (PMID 37951346)
- T-2 Toxin results in increased positive regulation of reactive oxygen species biosynthetic process, in Growth Plate, Chondrocytes, Cells, Cultured (PMID 21796648)
- T-2 Toxin results in increased positive regulation of reactive oxygen species biosynthetic process, in Cell Line (PMID 37951346)
- [T-2 Toxin results in increased positive regulation of reactive oxygen species biosynthetic process] which results in increased abundance of Malondialdehyde, in Cell Line (PMID 37951346)
- Acetylcysteine promotes the reaction [T-2 Toxin results in increased positive regulation of superoxide dismutase activity], in Growth Plate, Chondrocytes, Cells, Cultured (PMID 21796648)
- T-2 Toxin results in increased positive regulation of superoxide dismutase activity, in Growth Plate, Chondrocytes, Cells, Cultured (PMID 21796648)
- Selenomethionine inhibits the reaction [[T-2 Toxin co-treated with HT-2 toxin] results in increased reactive oxygen species biosynthetic process], in Hepatocytes, Cells, Cultured (PMID 30261313)
- [T-2 Toxin co-treated with HT-2 toxin] results in increased reactive oxygen species biosynthetic process, in Hepatocytes, Cells, Cultured (PMID 26683309, 30261313)
- T-2 Toxin affects response to toxic substance, in Liver (PMID 23313610)
- Selenomethionine promotes the reaction [[T-2 Toxin co-treated with HT-2 toxin] results in increased superoxide dismutase activity], in Hepatocytes, Cells, Cultured (PMID 30261313)
- T-2 Toxin affects superoxide dismutase activity, in Liver (PMID 31830458)
- [T-2 Toxin co-treated with Cholic Acid] affects superoxide dismutase activity, in Liver (PMID 31830458)
- [T-2 Toxin co-treated with HT-2 toxin] results in increased superoxide dismutase activity, in Hepatocytes, Cells, Cultured (PMID 26683309, 30261313)
- T-2 Toxin affects xenobiotic metabolic process, in Liver (PMID 23313610)
- T-2 Toxin affects xenobiotic transport, in Liver (PMID 23313610)
